HIV infection on neurons’ A7-nAChRs
Nicotinic Acetylcholine Receptors in HIV: Possible Roles During HAND and Inflammation. Coral M. Capó-Vélez, et al. Cell Mol Neurobiol. 2018;38(7):1335-1348. PMC6133022, Fig. 2

Effects of HIV infection on neurons’ α7-nAChRs. 1–4 gp120 released from HIV-infected microglia interact with CXCR4 expressed by neurons, activating the Ras/Raf/MEK/Erk/Egr-1 signaling pathway that eventually promotes α7-nAChR upregulation in neuronal cells (Ballester et al. ). Moreover, this response can be recapitulated by adding SDF-1α, the endogenous agonist of CXCR4, which also induces α7-nAChR overexpression in neuronal cells (Ballester et al. ). These responses are sensitive to CXCR4 blockade with AMD3100 and MEK inhibition by U0126 or PD98059. 5 Furthermore, α7-nAChR activation with ACh promotes intracellular Ca2+ overload that results in cell death and apoptosis (Ballester et al. ; Capó-Vélez et al. ). 6 The gp120-induced α7-nAChR upregulation described in points 1–5 involves a decrease in dupα7 expression, its repressive partial duplication (Ramos et al. )
